Pathway: peptidoglycan recycling
Organism: Pseudomonas savastanoi pv. phaseolicola (strain 1448A / Race 6) (Pseudomonas syringae pv. phaseolicola (strain 1448A / Race 6))

Class: Cell wall biogenesis

Member: Anhydro-N-acetylmuramic acid kinase, gene anmK (PSPPH_0686), UniProt Q48NN5, EC 2.7.1.170
  1,6-anhydro-N-acetyl-beta-muramate + ATP + H2O = N-acetyl-D-muramate 6-phosphate + ADP + H(+) [RHEA:24952]
  Function: Catalyzes the specific phosphorylation of 1,6-anhydro-N-acetylmuramic acid (anhMurNAc) with the simultaneous cleavage of the 1,6-anhydro ring, generating MurNAc-6-P. Is required for the utilization of anhMurNAc either imported from the medium or derived from its own cell wall murein, and thus plays a role in cell wall recycling.
  Evidence for the pathway: by sequence model
